Left side:
- 4alpha-formyl-ergosta-7,24(24(1))-dien-3beta-ol [4α-formyl-ergosta-7,24(28)-dien-3β-ol]: CHEBI:142849; formula C29H46O2, charge 0; SMILES C=C(CC[C@@H](C)[C@H]1CC[C@H]2C3=CC[C@H]4[C@H](C=O)[C@@H](O)CC[C@]4(C)[C@H]3CC[C@]12C)C(C)C
- O2 [dioxygen]: CHEBI:15379; formula O2, charge 0; SMILES O=O
- H(+) [hydron]: CHEBI:15378; formula H, charge 1; SMILES [H+]
- 2 x Fe(II)-[cytochrome b5]: GENERIC:10438; reactive part Fe(2+) (CHEBI:29033)
Right side:
- 4alpha-carboxy-ergosta-7,24(24(1))-dien-3beta-ol [3β-hydroxy-5α-ergosta-7,24(28)-diene-4α-carboxylate]: CHEBI:142850; formula C29H45O3, charge -1; SMILES C=C(CC[C@@H](C)[C@H]1CC[C@H]2C3=CC[C@H]4[C@H](C(=O)[O-])[C@@H](O)CC[C@]4(C)[C@H]3CC[C@]12C)C(C)C
- H2O [water]: CHEBI:15377; formula H2O, charge 0; SMILES O
- 2 x Fe(III)-[cytochrome b5]: GENERIC:10439; reactive part Fe(3+) (CHEBI:29034)
Reaction SMILES (left to right): [H][C@@]12CC[C@]([H])([C@H](C)CCC(=C)C(C)C)[C@@]1(C)CC[C@@]1([H])/C2=C\C[C@@]2([H])[C@H](C=O)[C@@H](O)CC[C@]12C.[Fe+2].[Fe+2].O=O.[H+]>>[H][C@@]12CC[C@]([H])([C@H](C)CCC(=C)C(C)C)[C@@]1(C)CC[C@@]1([H])/C2=C\C[C@@]2([H])[C@H](C(=O)[O-])[C@@H](O)CC[C@]12C.[Fe+3].[Fe+3].[H]O[H]
Status: approved, chemically balanced.

Literature: PMID:11707264, PMID:8505296, PMID:14653780, PMID:9240456

These participants make up RHEA:58880: 4alpha-formyl-ergosta-7,24(24(1))-dien-3beta-ol + 2 Fe(II)-[cytochrome b5] + O2 + H(+) = 4alpha-carboxy-ergosta-7,24(24(1))-dien-3beta-ol + 2 Fe(III)-[cytochrome b5] + H2O
Cross-references: MetaCyc RXN-11932
Comment: RHEA:58880 part of RHEA:58868
